Cucurbitacin B (cpd05699) in ModelSEED biochemistry

formula C32H46O8, charge 0, mass 558.0; SMILES CC(=O)OC(C)(C)/C=C/C(=O)C(C)(O)[C@H]1[C@H](O)C[C@@]2(C)[C@@H]3CC=C4[C@@H](C[C@H](O)C(=O)C4(C)C)[C@]3(C)C(=O)C[C@]12C; InChIKey IXQKXEUSCPEQRD-DKRGWESNSA-N

Synonyms: (2S,4R,23E)-2,16beta,20-trihydroxy-9beta,10,14-trimethyl-1,11,22-trioxo-4,9-cyclo-9,10-secocholesta-5,23-dien-25-yl acetate; 1,2-dihydro-alpha-elaterin; 2beta,16alpha,20,25-tetrahydroxy-9-methyl-19-nor-9beta,10alpha-lanosta-5,23-diene-3,11,22-trione, 25-acetate; 2beta,16alpha,20,25-tetrahydroxy-9-methyl-3,11,22-trioxo-19-nor-9beta,10alpha-lanosta-5,23-dien-25-yl acetate

KEGG C08794; MetaCyc CPD-5202; ChEBI 3941

Formed in:
- 23,24-dihydrocucurbitacin B + NAD-P-OR-NOP <=> H+ + Cucurbitacin B + NADH-P-OR-NOP (rxn19331, EC 1.3.1.5)
Consumed in:
- NADPH + H+ + Cucurbitacin B => NADP + 23,24-dihydrocucurbitacin B (rxn36669, EC 1.3.1.5)
- NADH + H+ + Cucurbitacin B => NAD + 23,24-dihydrocucurbitacin B (rxn36670, EC 1.3.1.5)
- NADH + H+ + Cucurbitacin B => NAD + 23,24-Dihydrocucurbitacin B (rxn39420)
- NADPH + H+ + Cucurbitacin B => NADP + 23,24-Dihydrocucurbitacin B (rxn39421)